Ligand: CARD11
Organism: Homo sapiens
Protein name: Caspase recruitment domain-containing protein 11

Receptors in cell-cell communication lists:
- DPP4 (Dipeptidyl peptidase 4): listed by Cellinker (via LIANA)